Organism: Yersinia pseudotuberculosis serotype O:3 (strain YPIII)

Sub-pathway: GMP from guanine
Step 1 of 1: Xanthine-guanine phosphoribosyltransferase, gene gpt (YPK_3291), UniProt B1JIH6, EC 2.4.2.-, 2.4.2.22
  guanine + 5-phospho-alpha-D-ribose 1-diphosphate => GMP + diphosphate [RHEA:25424]
  xanthine + 5-phospho-alpha-D-ribose 1-diphosphate => XMP + diphosphate [RHEA:10800]
  hypoxanthine + 5-phospho-alpha-D-ribose 1-diphosphate => IMP + diphosphate [RHEA:17973]
  Cofactors: Mg(2+)
  Location: Cell inner membrane; Peripheral membrane protein
  Function: Purine salvage pathway enzyme that catalyzes the transfer of the ribosyl-5-phosphate group from 5-phospho-alpha-D-ribose 1-diphosphate (PRPP) to the N9 position of the 6-oxopurines guanine and xanthine to form the corresponding ribonucleotides GMP (guanosine 5'-monophosphate) and XMP (xanthosine 5'-monophosphate), with the release of PPi. To a lesser extent, also acts on hypoxanthine.
  Evidence for the pathway: by sequence model

Pathway: GMP biosynthesis via salvage pathway (purine metabolism) in Yersinia pseudotuberculosis serotype O:3 (strain YPIII).
